Organism: Chromohalobacter israelensis (strain ATCC BAA-138 / DSM 3043 / CIP 106854 / NCIMB 13768 / 1H11) (Chromohalobacter salexigens)

Sub-pathway: pyridoxal 5'-phosphate from pyridoxamine 5'-phosphate
Step 1 of 1: Pyridoxine/pyridoxamine 5'-phosphate oxidase, gene pdxH (Csal_1900), UniProt Q1QWA6, EC 1.4.3.5
  pyridoxamine 5'-phosphate + O2 + H2O = pyridoxal 5'-phosphate + H2O2 + NH4(+) [RHEA:15817]
  pyridoxine 5'-phosphate + O2 = pyridoxal 5'-phosphate + H2O2 [RHEA:15149]
  Cofactors: FMN
  Evidence for the pathway: by sequence model

Sub-pathway: pyridoxal 5'-phosphate from pyridoxine 5'-phosphate
Step 1 of 1: Pyridoxine/pyridoxamine 5'-phosphate oxidase, gene pdxH (Csal_1900), UniProt Q1QWA6, EC 1.4.3.5
  pyridoxamine 5'-phosphate + O2 + H2O = pyridoxal 5'-phosphate + H2O2 + NH4(+) [RHEA:15817]
  pyridoxine 5'-phosphate + O2 = pyridoxal 5'-phosphate + H2O2 [RHEA:15149]
  Cofactors: FMN
  Function: Catalyzes the oxidation of either pyridoxine 5'-phosphate (PNP) or pyridoxamine 5'-phosphate (PMP) into pyridoxal 5'-phosphate (PLP).
  Evidence for the pathway: by sequence model

Pathway: pyridoxal 5'-phosphate salvage (cofactor metabolism) in Chromohalobacter israelensis (strain ATCC BAA-138 / DSM 3043 / CIP 106854 / NCIMB 13768 / 1H11) (Chromohalobacter salexigens).
